Relations of Homo sapiens SLC9A7 in Recon X, through Pathway Commons
These relations were computed from reaction records, so a cited paper may support only one of the underlying steps.

SLC9A7 catalyses a step that follows the step catalysed by ATP1A1 [PMID 8833915, 9159180, 10456317, 11279194, 15522866]; ATP1A2 [PMID 8833915, 9159180, 10456317, 11279194, 15522866]; ATP1A3 [PMID 8833915, 9159180, 10456317, 11279194, 15522866]; ATP1A4 [PMID 8833915, 9159180, 10456317, 11279194, 15522866]; ATP1B1 [PMID 8833915, 9159180, 10456317, 11279194, 15522866]; ATP1B2 [PMID 8833915, 9159180, 10456317, 11279194, 15522866]; ATP1B3 [PMID 8833915, 9159180, 10456317, 11279194, 15522866]; ATP1B4 [PMID 8833915, 9159180, 10456317, 11279194, 15522866]; ATP4A [PMID 2160952, 7900835, 11279194, 15522866]; ATP4B [PMID 2160952, 7900835, 11279194, 15522866]; CLTRN [PMID 11279194, 15522866, 15632147, 18195088, 18400692, 19184091 and 1 more]; RRM1 [PMID 1324004, 2206910, 11279194, 12719981, 14722772, 15166008 and 4 more]; RRM2 [PMID 1324004, 2206910, 11279194, 12719981, 14722772, 15166008 and 4 more]; RRM2B [PMID 1324004, 2206910, 11279194, 12719981, 14722772, 15166008 and 4 more]; SLC10A2 [PMID 6469982, 7592981, 8132774, 9109432, 11279194, 11940519 and 6 more]; SLC12A1 [PMID 7629105, 8640224, 10617769, 11279194, 11940519, 12657561 and 2 more]; SLC12A3 [PMID 8528245, 8670281, 8812482, 11279194, 11940519, 12739168 and 1 more]; SLC12A4 [PMID 8663127, 10187864, 10347194, 10600773, 11279194, 12657561 and 3 more]; SLC12A5 [PMID 8663127, 10187864, 10347194, 10600773, 11279194, 12657561 and 3 more]; SLC12A6 [PMID 8663127, 10187864, 10347194, 10600773, 11279194, 12657561 and 3 more]; SLC12A7 [PMID 8663127, 10187864, 10347194, 10600773, 11279194, 12657561 and 3 more]; SLC13A1 [PMID 10535998, 10811962, 11161786, 11279194, 11940519, 15522866 and 1 more]; SLC13A2 [PMID 8946005, 8967342, 11279194, 11940519, 12177002, 12445824 and 1 more]; SLC13A3 [PMID 10099705, 10794676, 11279194, 11940519, 15522866]; SLC13A4 [PMID 10535998, 11161786, 11279194, 11940519, 15522866, 15607730].
SLC9A7 catalyses a step that follows the step catalysed by SLC13A5 [PMID 8946005, 8967342, 11279194, 11940519, 12177002, 12445824 and 1 more]; SLC17A1 [PMID 2078500, 8288239, 8302848, 8327470, 8815811, 10198426 and 13 more]; SLC17A2 [PMID 8815811, 11279194, 12750889, 12759754, 12811560, 15522866]; SLC17A3 [PMID 8815811, 11279194, 12750889, 12759754, 12811560, 15522866]; SLC17A4 [PMID 8815811, 11279194, 12750889, 12759754, 12811560, 15522866]; SLC1A1 [PMID 7521911, 7791878, 7859077, 9108121, 11242046, 11279194 and 5 more]; SLC1A2 [PMID 7521911, 7791878, 7859077, 9108121, 11242046, 11279194 and 5 more]; SLC1A4 [PMID 11279194, 11824937, 14502423, 14530974, 15522866]; SLC1A5 [PMID 11279194, 14530974, 15522866]; SLC1A6 [PMID 7521911, 7791878, 7859077, 9108121, 11242046, 11279194 and 5 more]; SLC1A7 [PMID 7521911, 7791878, 7859077, 9108121, 11242046, 11279194 and 5 more]; SLC20A1 [PMID 2078500, 8288239, 8302848, 8327470, 8815811, 10198426 and 13 more]; SLC22A5 [PMID 9685390, 9706223, 10072434, 10559218, 10747860, 10891391 and 13 more]; SLC23A1 [PMID 10471399, 10556483, 10556521, 10631088, 11279194, 11396616 and 5 more]; SLC24A2 [PMID 9478004, 9856482, 10484410, 10662833, 11279194, 11294880 and 6 more]; SLC24A3 [PMID 9478004, 9856482, 10484410, 10662833, 11279194, 11294880 and 6 more]; SLC25A20 [PMID 10823827, 11279194, 15522866]; SLC27A2 [PMID 10479480, 11279194, 12856180, 15522816, 15522866]; SLC27A3 [PMID 9878842, 11279194, 12856180, 15522816, 15522866]; SLC27A4 [PMID 9878842, 11279194, 12856180, 15522816, 15522866]; SLC27A5 [PMID 10479480, 11279194, 12856180, 15522816, 15522866]; SLC28A2 [PMID 9435697, 9647364, 10455109, 11279194, 11940519, 12856181 and 8 more]; SLC28A3 [PMID 9647364, 11032837, 11279194, 11940519, 12856181, 15522866 and 7 more]; SLC34A2 [PMID 2078500, 8288239, 8302848, 8327470, 8815811, 10198426 and 13 more]; SLC34A3 [PMID 2078500, 8288239, 8302848, 8327470, 8815811, 10198426 and 13 more].
SLC9A7 catalyses a step that follows the step catalysed by SLC38A1 [PMID 1348489, 1376926, 7534987, 8954799, 10391915, 10747860 and 12 more]; SLC38A2 [PMID 1348489, 7534987, 8954799, 10747860, 10891391, 10930503 and 12 more]; SLC38A3 [PMID 10823827, 11243884, 11279194, 11940519, 12845534, 15522866 and 1 more]; SLC38A4 [PMID 1348489, 1376926, 7534987, 8954799, 10391915, 10747860 and 11 more]; SLC38A5 [PMID 10823827, 11243884, 11279194, 11940519, 12845534, 15522866 and 1 more]; SLC3A1 [PMID 11279194, 14770310, 15522866]; SLC3A2 [PMID 1348489, 1376926, 7534987, 8954799, 9878049, 10391915 and 14 more]; SLC4A10 [PMID 10362779, 11279194, 11940519, 14722772, 15522866, 18319254]; SLC4A7 [PMID 10993873, 11279194, 11875267, 14722772, 15522866]; SLC4A8 [PMID 10362779, 11279194, 11940519, 14722772, 15522866, 18319254]; SLC5A1 [PMID 1372904, 1415574, 2490366, 7537337, 7789985, 8063771 and 22 more]; SLC5A10 [PMID 1372904, 1415574, 7537337, 7789985, 8282810, 11133510 and 7 more]; SLC5A11 [PMID 1372904, 7537337, 7789985, 8626564, 11279194, 11940519 and 6 more]; SLC5A12 [PMID 1372904, 1415574, 7537337, 7789985, 8282810, 11133510 and 7 more]; SLC5A2 [PMID 1372904, 1415574, 7537337, 7789985, 8282810, 11133510 and 11 more]; SLC5A3 [PMID 1372904, 1415574, 2490366, 7537337, 7789985, 8063771 and 17 more]; SLC5A5 [PMID 1372904, 2490366, 7537337, 7789985, 8063771, 8559252 and 12 more]; SLC5A7 [PMID 11027560, 11068039, 11279194, 11940519, 12675135, 15522866]; SLC5A9 [PMID 1372904, 1415574, 7537337, 7789985, 8282810, 11133510 and 11 more]; SLC6A1 [PMID 2387399, 7874447, 10973981, 11279194, 11940519, 12719981 and 2 more]; SLC6A11 [PMID 2387399, 7874447, 7945388, 10973981, 11279194, 11940519 and 4 more]; SLC6A12 [PMID 7589472, 7945388, 10358010, 11279194, 11940519, 12719981 and 2 more]; SLC6A13 [PMID 2387399, 7874447, 10973981, 11279194, 11940519, 12719981 and 2 more]; SLC6A14 [PMID 1348489, 1376926, 7534987, 8954799, 10391915, 10446133 and 17 more]; SLC6A2 [PMID 2008212, 10684912, 11279194, 11940519, 12719981, 15522866].
SLC9A7 catalyses a step that follows the step catalysed by SLC6A20 [PMID 11279194, 11940519, 15522866, 15632147, 18195088, 18400692 and 2 more]; SLC6A3 [PMID 10889531, 11279194, 11940519, 12719981, 15522866]; SLC6A4 [PMID 7681602, 11279194, 11940519, 12719981, 15522866, 17506858 and 1 more]; SLC6A5 [PMID 8183239, 9845349, 11279194, 11940519, 12719981, 15522866 and 1 more]; SLC6A6 [PMID 1324004, 2206910, 8010975, 11279194, 11940519, 12719981 and 5 more]; SLC6A7 [PMID 7651355, 7945388, 11279194, 11940519, 12719981, 12889669 and 1 more]; SLC6A8 [PMID 7945388, 11279194, 11940519, 12719981, 12889669, 15522866]; SLC7A1 [PMID 1348489, 1376926, 7534987, 8954799, 10391915, 10747860 and 11 more]; SLC7A2 [PMID 1348489, 1376926, 7534987, 8954799, 10391915, 10747860 and 11 more]; SLC7A3 [PMID 1348489, 1376926, 7534987, 8954799, 10391915, 10747860 and 11 more]; SLC7A5 [PMID 11279194, 14770309, 14770310, 15522866]; SLC7A6 [PMID 9878049, 10903140, 11279194, 11546643, 11940519, 14770309 and 3 more]; SLC7A7 [PMID 9878049, 10903140, 11279194, 11546643, 11940519, 14770310 and 2 more]; SLC7A9 [PMID 11279194, 12811560, 15522866]; SLC8A2 [PMID 1374913, 2484986, 8021246, 11279194, 11940519, 12406570 and 3 more]; SLC9A1 [PMID 2536298, 2581505, 7631746, 7759094, 8199403, 8595899 and 7 more]; SLC9A2 [PMID 2536298, 2581505, 7631746, 7759094, 8199403, 8595899 and 7 more]; SLC9A3 [PMID 2536298, 2581505, 7631746, 7759094, 8199403, 8595899 and 7 more]; SLC9A4 [PMID 2536298, 2581505, 7631746, 7759094, 8199403, 8595899 and 7 more].
SLC9A7 catalyses a step that precedes the step catalysed by ATP1A1 [PMID 8833915, 9159180, 10456317, 11279194, 15522866]; ATP1A2 [PMID 8833915, 9159180, 10456317, 11279194, 15522866]; ATP1A3 [PMID 8833915, 9159180, 10456317, 11279194, 15522866]; ATP1A4 [PMID 8833915, 9159180, 10456317, 11279194, 15522866]; ATP1B1 [PMID 8833915, 9159180, 10456317, 11279194, 15522866]; ATP1B2 [PMID 8833915, 9159180, 10456317, 11279194, 15522866]; ATP1B3 [PMID 8833915, 9159180, 10456317, 11279194, 15522866]; ATP1B4 [PMID 8833915, 9159180, 10456317, 11279194, 15522866]; SLC12A1 [PMID 7629105, 8640224, 10617769, 11279194, 12657561, 12739168 and 1 more]; SLC12A4 [PMID 8663127, 10187864, 10347194, 10600773, 11279194, 12657561 and 3 more]; SLC12A5 [PMID 8663127, 10187864, 10347194, 10600773, 11279194, 12657561 and 3 more]; SLC12A6 [PMID 8663127, 10187864, 10347194, 10600773, 11279194, 12657561 and 3 more]; SLC12A7 [PMID 8663127, 10187864, 10347194, 10600773, 11279194, 12657561 and 3 more]; SLC13A1 [PMID 10811962, 11161786, 11279194, 15522866]; SLC13A2 [PMID 8946005, 8967342, 11279194, 12177002, 12445824, 15522866]; SLC13A3 [PMID 10099705, 10794676, 11279194, 15522866]; SLC13A4 [PMID 10535998, 11279194, 15522866, 15607730]; SLC13A5 [PMID 8946005, 8967342, 11279194, 12177002, 12445824, 15522866]; SLC17A1 [PMID 8815811, 11279194, 12750889, 12759754, 12811560, 15522866]; SLC17A2 [PMID 8815811, 11279194, 12750889, 12759754, 12811560, 15522866]; SLC17A3 [PMID 8815811, 11279194, 12750889, 12759754, 12811560, 15522866]; SLC17A4 [PMID 8815811, 11279194, 12750889, 12759754, 12811560, 15522866]; SLC1A1 [PMID 11279194, 14530974, 15522866]; SLC1A2 [PMID 11279194, 14530974, 15522866]; SLC1A6 [PMID 11279194, 14530974, 15522866].
SLC9A7 catalyses a step that precedes the step catalysed by SLC1A7 [PMID 11279194, 14530974, 15522866]; SLC20A1 [PMID 8815811, 11279194, 12750889, 12759754, 12811560, 15522866]; SLC23A1 [PMID 10471399, 10556483, 10556521, 10631088, 11279194, 15522866 and 1 more]; SLC24A2 [PMID 9478004, 10484410, 10662833, 11279194, 11294880, 12379639 and 2 more]; SLC24A3 [PMID 9478004, 10484410, 10662833, 11279194, 11294880, 12379639 and 2 more]; SLC27A2 [PMID 10479480, 11279194, 12856180, 15522816, 15522866]; SLC27A3 [PMID 9878842, 11279194, 12856180, 15522816, 15522866]; SLC27A4 [PMID 9878842, 11279194, 12856180, 15522816, 15522866]; SLC27A5 [PMID 10479480, 11279194, 12856180, 15522816, 15522866]; SLC34A2 [PMID 8815811, 11279194, 12750889, 12759754, 12811560, 15522866]; SLC34A3 [PMID 8815811, 11279194, 12750889, 12759754, 12811560, 15522866]; SLC38A3 [PMID 10823827, 11279194, 12845534, 15522866, 18195088]; SLC38A5 [PMID 10823827, 11279194, 12845534, 15522866, 18195088]; SLC4A10 [PMID 11279194, 14722772, 15522866]; SLC4A7 [PMID 10993873, 11279194, 11875267, 14722772, 15522866]; SLC4A8 [PMID 11279194, 14722772, 15522866]; SLC5A1 [PMID 1372904, 2490366, 7537337, 7789985, 8063771, 8559252 and 10 more]; SLC5A10 [PMID 1372904, 1415574, 7537337, 7789985, 8282810, 11133510 and 5 more]; SLC5A11 [PMID 1372904, 7537337, 7789985, 11279194, 12039040, 12133831 and 3 more]; SLC5A12 [PMID 1372904, 1415574, 7537337, 7789985, 8282810, 11133510 and 5 more]; SLC5A2 [PMID 1372904, 1415574, 7537337, 7789985, 8282810, 11133510 and 5 more]; SLC5A3 [PMID 1372904, 1415574, 2490366, 7537337, 7789985, 8063771 and 16 more]; SLC5A5 [PMID 1372904, 2490366, 7537337, 7789985, 8063771, 8559252 and 10 more]; SLC5A7 [PMID 11027560, 11068039, 11279194, 12675135, 15522866]; SLC5A9 [PMID 1372904, 1415574, 7537337, 7789985, 8282810, 11133510 and 6 more].
SLC9A7 catalyses a step that precedes the step catalysed by SLC6A1 [PMID 11279194, 12719981, 15522866]; SLC6A11 [PMID 11279194, 12719981, 15522866]; SLC6A12 [PMID 11279194, 12719981, 15522866]; SLC6A13 [PMID 11279194, 12719981, 15522866]; SLC6A2 [PMID 11279194, 12719981, 15522866]; SLC6A3 [PMID 11279194, 12719981, 15522866]; SLC6A4 [PMID 11279194, 12719981, 15522866]; SLC6A5 [PMID 11279194, 12719981, 15522866]; SLC6A6 [PMID 8010975, 11279194, 12719981, 15522866]; SLC6A7 [PMID 11279194, 12719981, 15522866]; SLC6A8 [PMID 11279194, 12719981, 15522866]; SLC8A2 [PMID 2484986, 11279194, 12406570, 15522866]; SLC9A1 [PMID 2536298, 2581505, 7631746, 7759094, 8199403, 8595899 and 5 more]; SLC9A2 [PMID 2536298, 2581505, 7631746, 7759094, 8199403, 8595899 and 5 more]; SLC9A3 [PMID 2536298, 2581505, 7631746, 7759094, 8199403, 8595899 and 5 more]; SLC9A4 [PMID 2536298, 2581505, 7631746, 7759094, 8199403, 8595899 and 5 more].
SLC9A7 controls transport of the chemical Sodium [PMID 11279194, 15522866]; potassium(1+) [PMID 11279194, 15522866].